atp13a2 (ZFIN:ZDB-GENE-061215-126)
GO-CAM causal activity model. Organism: Danio rerio.

Annotated activities:
- atp13a2 acts causally upstream of or within chordate embryonic development [mutant phenotype: PMID 23123961]
- atp13a2 acts causally upstream of or within cerebellum formation [mutant phenotype: PMID 30992063]
- atp13a2 acts causally upstream of or within locomotory behavior [mutant phenotype: PMID 23123961]